Pseudouridine 5'-phosphate (cpd00859) in ModelSEED biochemistry

formula C9H11N2O9P, charge -2, mass 323.0; SMILES O=c1[nH]cc([C@@H]2O[C@H](COP(=O)([O-])[O-])[C@@H](O)[C@H]2O)c(=O)[nH]1; InChIKey MOBMOJGXNHLLIR-GBNDHIKLSA-L

Synonyms: (1S)-1,4-anhydro-1-(2,4-dioxo-1,2,3,4-tetrahydropyrimidin-5-yl)-5-O-phosphonato-D-ribitol; (1S)-1,4-anhydro-1-(2,4-dioxo-1,2,3,4-tetrahydropyrimidin-5-yl)-D-ribitol 5-phosphate; 5-(5-O-phosphonato-beta-D-ribofuranosyl)pyrimidine-2,4(1H,3H)-dione; pseudouridine 5'-phosphate dianion; psi-UMP

KEGG C01168; MetaCyc PSEUDOURIDINE-5-P; ChEBI 58380; BiGG psd5p

Formed in:
- Uracil + ribose-5-phosphate <=> H2O + Pseudouridine 5'-phosphate (rxn00776, EC 3.2.-.-, 4.2.1.70)
- ATP + Pseudouridine <=> ADP + H+ + Pseudouridine 5'-phosphate (rxn02375, EC 2.7.1.83)
- Uracil + alpha-D-Ribose 5-phosphate <=> H2O + Pseudouridine 5'-phosphate (rxn15113, EC 4.2.1.70)
- H2O + pseudo-UTP => PPi + H+ + Pseudouridine 5'-phosphate (rxn54540)
Consumed in:
- H2O + Pseudouridine 5'-phosphate => Phosphate + Pseudouridine (rxn41788, EC 3.1.3.96)